Pathway figure: Neuroimmune Interaction in Chronic Pain: A Review on Immune Cells in Peripheral and Central Sensitization
Paper: Potential Neuroimmune Interaction in Chronic Pain: A Review on Immune Cells in Peripheral and Central Sensitization. Jia-Xuan Yang, et al. Front Pain Res (Lausanne). 2022;3:946846. PMC9289261, F2
Candidate Homo sapiens genes, from OCR of the figure and alias matching: ECT, 100187907, MYD88

Caption: Interactions between the distal part of nociceptors with different immune cells. When injury and infection happen, macrophages are induced to produce DAMP and PAMP. They activate TLRs expressed in nociceptive neurons and up-regulate the expression of MyD88, which promotes the MAPK signaling pathway through NF-κB. MyD88 also activates sodium channels in sensory neurons, increasing the excitability of the nociceptors. T cells release IL-4 to activate B cells, which produce CRPSI IgM and IgG. CRPS IgM, binding to the corresponding neoantigens. The antigen-IgM complex promotes complements (e.g., C5a), leading to increased expression of pro-inflammatory cytokines and peripheral sensitization.
